nxf1b (ZFIN:ZDB-GENE-030131-2585)
GO-CAM causal activity model. Organism: Danio rerio.

Annotated activities:
- nxf1b acts causally upstream of or within mRNA transport [direct assay: PMID 25605961]